Compound: Phenethyl caffeate
KEGG compound C10484
Also called: Caffeic acid phenethyl ester

Properties:
* Formula: C17H16O4
* Exact mass: 284.1049
* Mol weight: 284.31

Cross-references:
* CAS: 104594-70-9
* PubChem: 12667
* ChEBI: 8062
* KNApSAcK: C00002766
* PDB-CCD: QAP[PDBj]
* J-GLOBAL: J524.610E
